KPNA5: innate immunity interactions
Curated in InnateDB. Organism: Homo sapiens.

- ZRANB2 interacts with KPNA5 (physical association). anti tag coimmunoprecipitation, epithelial cell, embryonic kidney cell line, PMID 26186194